# IFITM1
Organism: Homo sapiens
Protein name: Interferon-induced transmembrane protein 1

Ligands in cell-cell communication lists:
C3 (Complement C3): listed by CellTalkDB, LIANA consensus, LRdb, OmniPath ligrecextra, Ramilowski 2015, iTALK; putative; PMID 32196115